DNAH5 (Homo sapiens): relations recorded in Comparative Toxicogenomics Database
Pathway Commons computed the links between genes from records about chemicals. Many just mean that two genes share a chemical or a treatment in the cited papers.

DNAH5 has its expression controlled by TGFB1 [PMID 30165855].
DNAH5 is affected by 17beta-estradiol [PMID 30165855, 31614463]; 17beta-hydroxy-5alpha-androstan-3-one [PMID 29581250]; 2,3,7,8-tetrachlorodibenzodioxine [PMID 20106945, 21632981]; 2-palmitoylglycerol [PMID 37199045]; 8-Br-cAMP [PMID 22079614]; Copper [PMID 20971185]; N,N-diethyl-m-toluamide [PMID 27091632]; O-methyleugenol [PMID 32234424]; aflatoxin B1 [PMID 27153756]; aristolochic acid A [PMID 33212167]; benzo[a]pyrene [PMID 22316170, 30157460]; butanal [PMID 26079696]; cyclosporin A [PMID 20106945]; dioxygen [PMID 26516004]; nickel atom [PMID 25583101]; pentanal [PMID 26079696]; silicon dioxide [PMID 25895662]; valproic acid [PMID 26705709].